BioModels BIOMD0000000014: Levchenko2000_MAPK_Scaffold (part 3 of 3)

Organism: Xenopus laevis
Publication: PMID 10823939
Annotated as: GO:0005078, GO:0000165, Reactome REACT_634

MAPK cascade on a scaffold
Citation
Levchenko, A., Bruck, J., Sternberg, P.W. (2000) .Scaffold proteins may biphasically affect the levels of mitogen-activated protein kinase signaling and reduce its threshold properties. Proc. Natl. Acad. Sci. USA 97(11):5818-5823.
http://www.pnas.org/cgi/content/abstract/97/11/5818
Description
This model describes a basic 3-stage Mitogen Activated Protein Kinase (MAPK). Kinases in solution are written as K[3,J], K[2,J], K[1,J] for MAPKKK, MAPKK, and MAPK, respectively, J indicates the phosphorylation level, J=0,1 for K3 and J=0,1,2 for K2 and K1. Scaffolds have three slots, for MAPK, MAPKK, and MAPKKK, respectively. Bound and free scaffold are denoted as S[i,j,k], where i, j, and k indicate the binding of K[1,i], K[2,j] and K[3,k] in their respective slots. Here i,j=-1,0,1,or,2 and k=-1,0,or,1. A value of -1 means the slot is empty, 0 means the unphorphorylated kinase is bound, 1 means the singly phosphorylated kinase is bound, and 2 means the doubly phosphorylated kinase is bound. Thus S[1,-1,2] is a scaffold with K[3,1] bound in the first slot and K[1,2] in the third slot, while the second slot is empty.Note: Indices X[I,J,K] are translated into the unindexed variable X_I_J_K and so forth in the SBML. Negative indices are translated as mI, etc, thus S[1,-1,2] becomes S_1_m1_2.
Rate constant Reaction
a10 = 5. MAPKP + K[1, 2] -> K_MAPKP[1, 2]
a1 = 1. RAFK + K[3, 0] -> K_RAFK[3, 0]
a2 = 0.5 RAFP + K[3, 1] -> K_RAFP[3, 1]
a3 = 3.3 K[2, 0] + K[3, 1] -> K_K[2, 0, 3, 1]
a4 = 10. MEKP + K[2, 1] -> K_MEKP[2, 1]
a5 = 3.3 K[2, 1] + K[3, 1] -> K_K[2, 1, 3, 1]
a6 = 10. MEKP + K[2, 2] -> K_MEKP[2, 2]
a7 = 20. K[1, 0] + K[2, 2] -> K_K[1, 0, 2, 2]
a8 = 5. MAPKP + K[1, 1] -> K_MAPKP[1, 1]
a9 = 20. K[1, 1] + K[2, 2] -> K_K[1, 1, 2, 2]
d10 = 0.4 K_MAPKP[1, 2] -> MAPKP + K[1, 2]
d1 = 0.4 K_RAFK[3, 0] -> RAFK + K[3, 0]
d1a = 0 S_RAFK[0, 0, 0] -> RAFK + S[0, 0, 0]
d1a = 0 S_RAFK[0, -1, 0] -> RAFK + S[0, -1, 0]
d1a = 0 S_RAFK[0, 1, 0] -> RAFK + S[0, 1, 0]
d1a = 0 S_RAFK[0, 2, 0] -> RAFK + S[0, 2, 0]
d1a = 0 S_RAFK[-1, 0, 0] -> RAFK + S[-1, 0, 0]
d1a = 0 S_RAFK[1, 0, 0] -> RAFK + S[1, 0, 0]
d1a = 0 S_RAFK[-1, -1, 0] -> RAFK + S[-1, -1, 0]
d1a = 0 S_RAFK[-1, 1, 0] -> RAFK + S[-1, 1, 0]
d1a = 0 S_RAFK[1, -1, 0] -> RAFK + S[1, -1, 0]
d1a = 0 S_RAFK[1, 1, 0] -> RAFK + S[1, 1, 0]
d1a = 0 S_RAFK[-1, 2, 0] -> RAFK + S[-1, 2, 0]
d1a = 0 S_RAFK[1, 2, 0] -> RAFK + S[1, 2, 0]
d1a = 0 S_RAFK[2, 0, 0] -> RAFK + S[2, 0, 0]
d1a = 0 S_RAFK[2, -1, 0] -> RAFK + S[2, -1, 0]
d1a = 0 S_RAFK[2, 1, 0] -> RAFK + S[2, 1, 0]
d1a = 0 S_RAFK[2, 2, 0] -> RAFK + S[2, 2, 0]
d2 = 0.5 K_RAFP[3, 1] -> RAFP + K[3, 1]
d3 = 0.42 K_K[2, 0, 3, 1] -> K[2, 0] + K[3, 1]
d4 = 0.8 K_MEKP[2, 1] -> MEKP + K[2, 1]
d5 = 0.4 K_K[2, 1, 3, 1] -> K[2, 1] + K[3, 1]
d6 = 0.8 K_MEKP[2, 2] -> MEKP + K[2, 2]
d7 = 0.6 K_K[1, 0, 2, 2] -> K[1, 0] + K[2, 2]
d8 = 0.4 K_MAPKP[1, 1] -> MAPKP + K[1, 1]
d9 = 0.6 K_K[1, 1, 2, 2] -> K[1, 1] + K[2, 2]
k10 = 0.1 K_MAPKP[1, 2] -> MAPKP + K[1, 1]
k1 = 0.1 K_RAFK[3, 0] -> RAFK + K[3, 1]
k1 = 0.1 S_RAFK[0, 0, 0] -> RAFK + S[0, 0, 1]
k1 = 0.1 S_RAFK[0, -1, 0] -> RAFK + S[0, -1, 1]
k1 = 0.1 S_RAFK[0, 1, 0] -> RAFK + S[0, 1, 1]
k1 = 0.1 S_RAFK[0, 2, 0] -> RAFK + S[0, 2, 1]
k1 = 0.1 S_RAFK[-1, 0, 0] -> RAFK + S[-1, 0, 1]
k1 = 0.1 S_RAFK[1, 0, 0] -> RAFK + S[1, 0, 1]
k1 = 0.1 S_RAFK[-1, -1, 0] -> RAFK + S[-1, -1, 1]
k1 = 0.1 S_RAFK[-1, 1, 0] -> RAFK + S[-1, 1, 1]
k1 = 0.1 S_RAFK[1, -1, 0] -> RAFK + S[1, -1, 1]
k1 = 0.1 S_RAFK[1, 1, 0] -> RAFK + S[1, 1, 1]
k1 = 0.1 S_RAFK[-1, 2, 0] -> RAFK + S[-1, 2, 1]
k1 = 0.1 S_RAFK[1, 2, 0] -> RAFK + S[1, 2, 1]
k1 = 0.1 S_RAFK[2, 0, 0] -> RAFK + S[2, 0, 1]
k1 = 0.1 S_RAFK[2, -1, 0] -> RAFK + S[2, -1, 1]
k1 = 0.1 S_RAFK[2, 1, 0] -> RAFK + S[2, 1, 1]
k1 = 0.1 S_RAFK[2, 2, 0] -> RAFK + S[2, 2, 1]
k1a = 100 RAFK + S[0, 0, 0] -> S_RAFK[0, 0, 0]
k1a = 100 RAFK + S[0, -1, 0] -> S_RAFK[0, -1, 0]
k1a = 100 RAFK + S[0, 1, 0] -> S_RAFK[0, 1, 0]
k1a = 100 RAFK + S[0, 2, 0] -> S_RAFK[0, 2, 0]
k1a = 100 RAFK + S[-1, 0, 0] -> S_RAFK[-1, 0, 0]
k1a = 100 RAFK + S[1, 0, 0] -> S_RAFK[1, 0, 0]
k1a = 100 RAFK + S[-1, -1, 0] -> S_RAFK[-1, -1, 0]
k1a = 100 RAFK + S[-1, 1, 0] -> S_RAFK[-1, 1, 0]
k1a = 100 RAFK + S[1, -1, 0] -> S_RAFK[1, -1, 0]
k1a = 100 RAFK + S[1, 1, 0] -> S_RAFK[1, 1, 0]
k1a = 100 RAFK + S[-1, 2, 0] -> S_RAFK[-1, 2, 0]
k1a = 100 RAFK + S[1, 2, 0] -> S_RAFK[1, 2, 0]
k1a = 100 RAFK + S[2, 0, 0] -> S_RAFK[2, 0, 0]
k1a = 100 RAFK + S[2, -1, 0] -> S_RAFK[2, -1, 0]
k1a = 100 RAFK + S[2, 1, 0] -> S_RAFK[2, 1, 0]
k1a = 100 RAFK + S[2, 2, 0] -> S_RAFK[2, 2, 0]
k2 = 0.1 K_RAFP[3, 1] -> RAFP + K[3, 0]
k3 = 0.1 K_K[2, 0, 3, 1] -> K[2, 1] + K[3, 1]
k3 = 0.1 S[0, 0, 1] -> S[0, 1, 1]
k3 = 0.1 S[-1, 0, 1] -> S[-1, 1, 1]
k3 = 0.1 S[1, 0, 1] -> S[1, 1, 1]
k3 = 0.1 S[2, 0, 1] -> S[2, 1, 1]
k4 = 0.1 K_MEKP[2, 1] -> MEKP + K[2, 0]
k5 = 0.1 K_K[2, 1, 3, 1] -> K[2, 2] + K[3, 1]
k5a = 0.1 S[0, 1, 1] -> S[0, 2, 1]
k5a = 0.1 S[-1, 1, 1] -> S[-1, 2, 1]
k5a = 0.1 S[1, 1, 1] -> S[1, 2, 1]
k5a = 0.1 S[2, 1, 1] -> S[2, 2, 1]
k6 = 0.1 K_MEKP[2, 2] -> MEKP + K[2, 1]
k7 = 0.1 K_K[1, 0, 2, 2] -> K[1, 1] + K[2, 2]
k7 = 0.1 S[0, 2, 0] -> S[1, 2, 0]
k7 = 0.1 S[0, 2, -1] -> S[1, 2, -1]
k7 = 0.1 S[0, 2, 1] -> S[1, 2, 1]
k8 = 0.1 K_MAPKP[1, 1] -> MAPKP + K[1, 0]
k9 = 0.1 K_K[1, 1, 2, 2] -> K[1, 2] + K[2, 2]
k9a = 0.1 S[1, 2, 0] -> S[2, 2, 0]
k9a = 0.1 S[1, 2, -1] -> S[2, 2, -1]
k9a = 0.1 S[1, 2, 1] -> S[2, 2, 1]
koff = 0.5 S[0, 0, 0] -> K[1, 0] + S[-1, 0, 0]
koff = 0.5 S[0, 0, 0] -> K[2, 0] + S[0, -1, 0]
koff = 0.5 S[0, 0, 0] -> K[3, 0] + S[0, 0, -1]
koff = 0.5 S[0, 0, -1] -> K[1, 0] + S[-1, 0, -1]
koff = 0.5 S[0, 0, 1] -> K[1, 0] + S[-1, 0, 1]
koff = 0.5 S[0, 0, -1] -> K[2, 0] + S[0, -1, -1]
koff = 0.5 S[0, 0, 1] -> K[2, 0] + S[0, -1, 1]
koff = 0.5 S[0, -1, 0] -> K[1, 0] + S[-1, -1, 0]
koff = 0.5 S[0, 1, 0] -> K[1, 0] + S[-1, 1, 0]
koff = 0.5 S[0, -1, 0] -> K[3, 0] + S[0, -1, -1]
koff = 0.5 S[0, 1, 0] -> K[3, 0] + S[0, 1, -1]
koff = 0.5 S[0, -1, -1] -> K[1, 0] + S[-1, -1, -1]
koff = 0.5 S[0, -1, 1] -> K[1, 0] + S[-1, -1, 1]
koff = 0.5 S[0, 1, -1] -> K[1, 0] + S[-1, 1, -1]
koff = 0.5 S[0, 1, 1] -> K[1, 0] + S[-1, 1, 1]
koff = 0.5 S[0, 2, 0] -> K[1, 0] + S[-1, 2, 0]
koff = 0.5 S[0, 2, 0] -> K[3, 0] + S[0, 2, -1]
koff = 0.5 S[0, 2, -1] -> K[1, 0] + S[-1, 2, -1]
koff = 0.5 S[0, 2, 1] -> K[1, 0] + S[-1, 2, 1]
koff = 0.5 S[-1, 0, 0] -> K[2, 0] + S[-1, -1, 0]
koff = 0.5 S[1, 0, 0] -> K[2, 0] + S[1, -1, 0]
koff = 0.5 S[-1, 0, 0] -> K[3, 0] + S[-1, 0, -1]
koff = 0.5 S[1, 0, 0] -> K[3, 0] + S[1, 0, -1]
koff = 0.5 S[-1, 0, -1] -> K[2, 0] + S[-1, -1, -1]
koff = 0.5 S[-1, 0, 1] -> K[2, 0] + S[-1, -1, 1]
koff = 0.5 S[1, 0, -1] -> K[2, 0] + S[1, -1, -1]
koff = 0.5 S[1, 0, 1] -> K[2, 0] + S[1, -1, 1]
koff = 0.5 S[-1, -1, 0] -> K[3, 0] + S[-1, -1, -1]
koff = 0.5 S[-1, 1, 0] -> K[3, 0] + S[-1, 1, -1]
koff = 0.5 S[1, -1, 0] -> K[3, 0] + S[1, -1, -1]
koff = 0.5 S[1, 1, 0] -> K[3, 0] + S[1, 1, -1]
koff = 0.5 S[-1, 2, 0] -> K[3, 0] + S[-1, 2, -1]
koff = 0.5 S[1, 2, 0] -> K[3, 0] + S[1, 2, -1]
koff = 0.5 S[2, 0, 0] -> K[2, 0] + S[2, -1, 0]
koff = 0.5 S[2, 0, 0] -> K[3, 0] + S[2, 0, -1]
koff = 0.5 S[2, 0, -1] -> K[2, 0] + S[2, -1, -1]
koff = 0.5 S[2, 0, 1] -> K[2, 0] + S[2, -1, 1]
koff = 0.5 S[2, -1, 0] -> K[3, 0] + S[2, -1, -1]
koff = 0.5 S[2, 1, 0] -> K[3, 0] + S[2, 1, -1]
koff = 0.5 S[2, 2, 0] -> K[3, 0] + S[2, 2, -1]
kon = 10 K[1, 0] + S[-1, 0, 0] -> S[0, 0, 0]
kon = 10 K[1, 0] + S[-1, 0, -1] -> S[0, 0, -1]
kon = 10 K[1, 0] + S[-1, 0, 1] -> S[0, 0, 1]
kon = 10 K[1, 0] + S[-1, -1, 0] -> S[0, -1, 0]
kon = 10 K[1, 0] + S[-1, 1, 0] -> S[0, 1, 0]
kon = 10 K[1, 0] + S[-1, -1, -1] -> S[0, -1, -1]
kon = 10 K[1, 0] + S[-1, -1, 1] -> S[0, -1, 1]
kon = 10 K[1, 0] + S[-1, 1, -1] -> S[0, 1, -1]
kon = 10 K[1, 0] + S[-1, 1, 1] -> S[0, 1, 1]
kon = 10 K[1, 0] + S[-1, 2, 0] -> S[0, 2, 0]
kon = 10 K[1, 0] + S[-1, 2, -1] -> S[0, 2, -1]
kon = 10 K[1, 0] + S[-1, 2, 1] -> S[0, 2, 1]
kon = 10 K[2, 0] + S[0, -1, 0] -> S[0, 0, 0]
kon = 10 K[2, 0] + S[0, -1, -1] -> S[0, 0, -1]
kon = 10 K[2, 0] + S[0, -1, 1] -> S[0, 0, 1]
kon = 10 K[2, 0] + S[-1, -1, 0] -> S[-1, 0, 0]
kon = 10 K[2, 0] + S[1, -1, 0] -> S[1, 0, 0]
kon = 10 K[2, 0] + S[-1, -1, -1] -> S[-1, 0, -1]
kon = 10 K[2, 0] + S[-1, -1, 1] -> S[-1, 0, 1]
kon = 10 K[2, 0] + S[1, -1, -1] -> S[1, 0, -1]
kon = 10 K[2, 0] + S[1, -1, 1] -> S[1, 0, 1]
kon = 10 K[2, 0] + S[2, -1, 0] -> S[2, 0, 0]
kon = 10 K[2, 0] + S[2, -1, -1] -> S[2, 0, -1]
kon = 10 K[2, 0] + S[2, -1, 1] -> S[2, 0, 1]
kon = 10 K[3, 0] + S[0, 0, -1] -> S[0, 0, 0]
kon = 10 K[3, 0] + S[0, -1, -1] -> S[0, -1, 0]
kon = 10 K[3, 0] + S[0, 1, -1] -> S[0, 1, 0]
kon = 10 K[3, 0] + S[0, 2, -1] -> S[0, 2, 0]
kon = 10 K[3, 0] + S[-1, 0, -1] -> S[-1, 0, 0]
kon = 10 K[3, 0] + S[1, 0, -1] -> S[1, 0, 0]
kon = 10 K[3, 0] + S[-1, -1, -1] -> S[-1, -1, 0]
kon = 10 K[3, 0] + S[-1, 1, -1] -> S[-1, 1, 0]
kon = 10 K[3, 0] + S[1, -1, -1] -> S[1, -1, 0]
kon = 10 K[3, 0] + S[1, 1, -1] -> S[1, 1, 0]
kon = 10 K[3, 0] + S[-1, 2, -1] -> S[-1, 2, 0]
kon = 10 K[3, 0] + S[1, 2, -1] -> S[1, 2, 0]
kon = 10 K[3, 0] + S[2,

191. binding of RAF on scaffold: RAF + Scaffold_MAPK => Scaffold_MAPK_RAF (S_0_m1_0)
   rate = kon * K_3_0 * S_0_m1_m1
   with kon = 10
192. dissociation of RAF from scaffold: Scaffold_MAPK_RAF (S_0_m1_0) => RAF + Scaffold_MAPK
   rate = koff * S_0_m1_0
   with koff = 0.5
   GO:0043241
193. binding of RAF-P on scaffold: RAF-P + Scaffold_MAPK => Scaffold_MAPK_RAF-P
   rate = kpon * K_3_1 * S_0_m1_m1
   with kpon = 0
194. dissociation of RAF-P from scaffold: Scaffold_MAPK_RAF-P => RAF-P + Scaffold_MAPK
   rate = kpoff * S_0_m1_1
   with kpoff = 0.05
   GO:0043241
195. binding of RAF on scaffold: RAF + Scaffold_MAPK_MEK => Scaffold_MAPK_MEK_RAF (S_0_0_0)
   rate = kon * K_3_0 * S_0_0_m1
   with kon = 10
196. dissociation of RAF from scaffold: Scaffold_MAPK_MEK_RAF (S_0_0_0) => RAF + Scaffold_MAPK_MEK
   rate = koff * S_0_0_0
   with koff = 0.5
   GO:0043241
197. binding of RAF-P on scaffold: RAF-P + Scaffold_MAPK_MEK => Scaffold_MAPK_MEK_RAF-P
   rate = kpon * K_3_1 * S_0_0_m1
   with kpon = 0
198. dissociation of RAF from scaffold: Scaffold_MAPK_MEK_RAF-P => RAF-P + Scaffold_MAPK_MEK
   rate = kpoff * S_0_0_1
   with kpoff = 0.05
   GO:0043241
199. binding of RAF on scaffold: RAF + Scaffold_MAPK_MEK-P => Scaffold_MAPK_MEK-P_RAF (S_0_1_0)
   rate = kon * K_3_0 * S_0_1_m1
   with kon = 10
200. dissociation of RAF from scaffold: Scaffold_MAPK_MEK-P_RAF (S_0_1_0) => RAF + Scaffold_MAPK_MEK-P
   rate = koff * S_0_1_0
   with koff = 0.5
   GO:0043241
201. binding of RAF-P on scaffold: RAF-P + Scaffold_MAPK_MEK-P => Scaffold_MAPK_MEK-P_RAF-P
   rate = kpon * K_3_1 * S_0_1_m1
   with kpon = 0
202. dissociation of RAF-P from scaffold: Scaffold_MAPK_MEK-P_RAF-P => RAF-P + Scaffold_MAPK_MEK-P
   rate = kpoff * S_0_1_1
   with kpoff = 0.05
   GO:0043241
203. binding of RAF on scaffold: RAF + Scaffold_MAPK_MEK-PP => Scaffold_MAPK_MEK-PP_RAF (S_0_2_0)
   rate = kon * K_3_0 * S_0_2_m1
   with kon = 10
204. dissociation of RAF from scaffold: Scaffold_MAPK_MEK-PP_RAF (S_0_2_0) => RAF + Scaffold_MAPK_MEK-PP
   rate = koff * S_0_2_0
   with koff = 0.5
   GO:0043241
205. binding of RAF-P on scaffold: RAF-P + Scaffold_MAPK_MEK-PP => Scaffold_MAPK_MEK-PP_RAF-P
   rate = kpon * K_3_1 * S_0_2_m1
   with kpon = 0
206. dissociation of RAF-P from scaffold: Scaffold_MAPK_MEK-PP_RAF-P => RAF-P + Scaffold_MAPK_MEK-PP
   rate = kpoff * S_0_2_1
   with kpoff = 0.05
   GO:0043241
207. binding of RAF on scaffold: RAF + Scaffold_MAPK-P => Scaffold_MAPK-P_RAF (S_1_m1_0)
   rate = kon * K_3_0 * S_1_m1_m1
   with kon = 10
208. dissociation of RAF from scaffold: Scaffold_MAPK-P_RAF (S_1_m1_0) => RAF + Scaffold_MAPK-P
   rate = koff * S_1_m1_0
   with koff = 0.5
   GO:0043241
209. binding of RAF-P on scaffold: RAF-P + Scaffold_MAPK-P => Scaffold_MAPK-P_RAF-P
   rate = kpon * K_3_1 * S_1_m1_m1
   with kpon = 0
210. dissociation of RAF-P from scaffold: Scaffold_MAPK-P_RAF-P => RAF-P + Scaffold_MAPK-P
   rate = kpoff * S_1_m1_1
   with kpoff = 0.05
   GO:0043241
211. binding of RAF on scaffold: RAF + Scaffold_MAPK-P_MEK => Scaffold_MAPK-P_MEK_RAF (S_1_0_0)
   rate = kon * K_3_0 * S_1_0_m1
   with kon = 10
212. dissociation of RAF from scaffold: Scaffold_MAPK-P_MEK_RAF (S_1_0_0) => RAF + Scaffold_MAPK-P_MEK
   rate = koff * S_1_0_0
   with koff = 0.5
   GO:0043241
213. binding of RAF-P on scaffold: RAF-P + Scaffold_MAPK-P_MEK => Scaffold_MAPK-P_MEK_RAF-P
   rate = kpon * K_3_1 * S_1_0_m1
   with kpon = 0
214. dissociation of RAF-P from scaffold: Scaffold_MAPK-P_MEK_RAF-P => RAF-P + Scaffold_MAPK-P_MEK
   rate = kpoff * S_1_0_1
   with kpoff = 0.05
   GO:0043241
215. binding of RAF on scaffold: RAF + Scaffold_MAPK-P_MEK-P => Scaffold_MAPK-P_MEK-P_RAF (S_1_1_0)
   rate = kon * K_3_0 * S_1_1_m1
   with kon = 10
216. dissociation of RAF from scaffold: Scaffold_MAPK-P_MEK-P_RAF (S_1_1_0) => RAF + Scaffold_MAPK-P_MEK-P
   rate = koff * S_1_1_0
   with koff = 0.5
   GO:0043241
217. binding of RAF-P on scaffold: RAF-P + Scaffold_MAPK-P_MEK-P => Scaffold_MAPK-P_MEK-P_RAF-P
   rate = kpon * K_3_1 * S_1_1_m1
   with kpon = 0
218. dissociation of RAF-P from scaffold: Scaffold_MAPK-P_MEK-P_RAF-P => RAF-P + Scaffold_MAPK-P_MEK-P
   rate = kpoff * S_1_1_1
   with kpoff = 0.05
   GO:0043241
219. binding of RAF on scaffold: RAF + Scaffold_MAPK-P_MEK-PP => Scaffold_MAPK-P_MEK-PP_RAF (S_1_2_0)
   rate = kon * K_3_0 * S_1_2_m1
   with kon = 10
220. dissociation of RAF from scaffold: Scaffold_MAPK-P_MEK-PP_RAF (S_1_2_0) => RAF + Scaffold_MAPK-P_MEK-PP
   rate = koff * S_1_2_0
   with koff = 0.5
   GO:0043241
221. binding of RAF-P on scaffold: RAF-P + Scaffold_MAPK-P_MEK-PP => Scaffold_MAPK-P_MEK-PP_RAF-P
   rate = kpon * K_3_1 * S_1_2_m1
   with kpon = 0
222. dissociation of RAF-P from scaffold: Scaffold_MAPK-P_MEK-PP_RAF-P => RAF-P + Scaffold_MAPK-P_MEK-PP
   rate = kpoff * S_1_2_1
   with kpoff = 0.05
   GO:0043241
223. binding of RAF on scaffold: RAF + Scaffold_MAPK-PP => Scaffold_MAPK-PP_RAF (S_2_m1_0)
   rate = kon * K_3_0 * S_2_m1_m1
   with kon = 10
224. dissociation of RAF from scaffold: Scaffold_MAPK-PP_RAF (S_2_m1_0) => RAF + Scaffold_MAPK-PP
   rate = koff * S_2_m1_0
   with koff = 0.5
   GO:0043241
225. binding of RAF-P on scaffold: RAF-P + Scaffold_MAPK-PP => Scaffold_MAPK-PP_RAF-P
   rate = kpon * K_3_1 * S_2_m1_m1
   with kpon = 0
226. dissociation of RAF-P from scaffold: Scaffold_MAPK-PP_RAF-P => RAF-P + Scaffold_MAPK-PP
   rate = kpoff * S_2_m1_1
   with kpoff = 0.05
   GO:0043241
227. binding of RAF on scaffold: RAF + Scaffold_MAPK-PP_MEK => Scaffold_MAPK-PP_MEK_RAF (S_2_0_0)
   rate = kon * K_3_0 * S_2_0_m1
   with kon = 10
228. dissociation of RAF from scaffold: Scaffold_MAPK-PP_MEK_RAF (S_2_0_0) => RAF + Scaffold_MAPK-PP_MEK
   rate = koff * S_2_0_0
   with koff = 0.5
   GO:0043241
229. binding of RAF-P on scaffold: RAF-P + Scaffold_MAPK-PP_MEK => Scaffold_MAPK-PP_MEK_RAF-P
   rate = kpon * K_3_1 * S_2_0_m1
   with kpon = 0
230. dissociation of RAF-P from scaffold: Scaffold_MAPK-PP_MEK_RAF-P => RAF-P + Scaffold_MAPK-PP_MEK
   rate = kpoff * S_2_0_1
   with kpoff = 0.05
   GO:0043241
231. binding of RAF on scaffold: RAF + Scaffold_MAPK-PP_MEK-P => Scaffold_MAPK-PP_MEK-P_RAF (S_2_1_0)
   rate = kon * K_3_0 * S_2_1_m1
   with kon = 10
232. dissociation of RAF from scaffold: Scaffold_MAPK-PP_MEK-P_RAF (S_2_1_0) => RAF + Scaffold_MAPK-PP_MEK-P
   rate = koff * S_2_1_0
   with koff = 0.5
   GO:0043241
233. binding of RAF-P on scaffold: RAF-P + Scaffold_MAPK-PP_MEK-P => Scaffold_MAPK-PP_MEK-P_RAF-P
   rate = kpon * K_3_1 * S_2_1_m1
   with kpon = 0
234. dissociation of RAF-P from scaffold: Scaffold_MAPK-PP_MEK-P_RAF-P => RAF-P + Scaffold_MAPK-PP_MEK-P
   rate = kpoff * S_2_1_1
   with kpoff = 0.05
   GO:0043241
235. binding of RAF on scaffold: RAF + Scaffold_MAPK-PP_MEK-PP => Scaffold_MAPK-PP_MEK-PP_RAF (S_2_2_0)
   rate = kon * K_3_0 * S_2_2_m1
   with kon = 10
236. dissociation of RAF from scaffold: Scaffold_MAPK-PP_MEK-PP_RAF (S_2_2_0) => RAF + Scaffold_MAPK-PP_MEK-PP
   rate = koff * S_2_2_0
   with koff = 0.5
   GO:0043241
237. binding of RAF-P on scaffold: RAF-P + Scaffold_MAPK-PP_MEK-PP => Scaffold_MAPK-PP_MEK-PP_RAF-P
   rate = kpon * K_3_1 * S_2_2_m1
   with kpon = 0
238. dissociation of RAF-P from scaffold: Scaffold_MAPK-PP_MEK-PP_RAF-P => RAF-P + Scaffold_MAPK-PP_MEK-PP
   rate = kpoff * S_2_2_1
   with kpoff = 0.05
   GO:0043241
239. phosphorylation of MAPK on scaffold: Scaffold_MAPK_MEK-PP => Scaffold_MAPK-P_MEK-PP
   rate = k7 * S_0_2_m1
   with k7 = 0.1
   EC 2.7.1.37, GO:0004708
240. phosphorylation of MAPK on scaffold: Scaffold_MAPK_MEK-PP_RAF (S_0_2_0) => Scaffold_MAPK-P_MEK-PP_RAF (S_1_2_0)
   rate = k7 * S_0_2_0
   with k7 = 0.1
   EC 2.7.1.37, GO:0004708
241. phosphorylation of MAPK on scaffold: Scaffold_MAPK_MEK-PP_RAF-P => Scaffold_MAPK-P_MEK-PP_RAF-P
   rate = k7 * S_0_2_1
   with k7 = 0.1
   EC 2.7.1.37, GO:0004708
242. phosphorylation of MAPK-P on scaffold: Scaffold_MAPK-P_MEK-PP => Scaffold_MAPK-PP_MEK-PP
   rate = k9a * S_1_2_m1
   with k9a = 0.1
   EC 2.7.1.37, GO:0000187, GO:0004708
243. phosphorylation of MAPK-P on scaffold: Scaffold_MAPK-P_MEK-PP_RAF (S_1_2_0) => Scaffold_MAPK-PP_MEK-PP_RAF (S_2_2_0)
   rate = k9a * S_1_2_0
   with k9a = 0.1
   EC 2.7.1.37, GO:0000187, GO:0004708
244. phosphorylation of MAPK-P on scaffold: Scaffold_MAPK-P_MEK-PP_RAF-P => Scaffold_MAPK-PP_MEK-PP_RAF-P
   rate = k9a * S_1_2_1
   with k9a = 0.1
   EC 2.7.1.37, GO:0000187, GO:0004708
245. phosphorylation of MEK on scaffold: Scaffold_MEK_RAF-P => Scaffold_MEK-P_RAF-P
   rate = k3 * S_m1_0_1
   with k3 = 0.1
   EC 2.7.1.37, GO:0004709
246. phosphorylation of MEK-P on scaffold: Scaffold_MEK-P_RAF-P => Scaffold_MEK-PP_RAF-P
   rate = k5a * S_m1_1_1
   with k5a = 0.1
   EC 2.7.1.37, GO:0000186, GO:0004709
247. phosphorylation of MEK on scaffold: Scaffold_MAPK_MEK_RAF-P => Scaffold_MAPK_MEK-P_RAF-P
   rate = k3 * S_0_0_1
   with k3 = 0.1
   EC 2.7.1.37, GO:0004709
248. phosphorylation of MEK-P on scaffold: Scaffold_MAPK_MEK-P_RAF-P => Scaffold_MAPK_MEK-PP_RAF-P
   rate = k5a * S_0_1_1
   with k5a = 0.1
   EC 2.7.1.37, GO:0000186, GO:0004709
249. phosphorylation of MEK on scaffold: Scaffold_MAPK-P_MEK_RAF-P => Scaffold_MAPK-P_MEK-P_RAF-P
   rate = k3 * S_1_0_1
   with k3 = 0.1
   EC 2.7.1.37, GO:0004709
250. phosphorylation of MEK-P on scaffold: Scaffold_MAPK-P_MEK-P_RAF-P => Scaffold_MAPK-P_MEK-PP_RAF-P
   rate = k5a * S_1_1_1
   with k5a = 0.1
   EC 2.7.1.37, GO:0000186, GO:0004709
251. phosphorylation of MEK on scaffold: Scaffold_MAPK-PP_MEK_RAF-P => Scaffold_MAPK-PP_MEK-P_RAF-P
   rate = k3 * S_2_0_1
   with k3 = 0.1
   EC 2.7.1.37, GO:0004709
252. phosphorylation of MEK-P on scaffold: Scaffold_MAPK-PP_MEK-P_RAF-P => Scaffold_MAPK-PP_MEK-PP_RAF-P
   rate = k5a * S_2_1_1
   with k5a = 0.1
   EC 2.7.1.37, GO:0000186, GO:0004709
253. binding of RAF and RAFK: RAF kinase + Scaffold_RAF (S_m1_m1_0) => Scaffold_RAF (S_RAFK_m1_m1_0)
   rate = k1a * RAFK * S_m1_m1_0
   with k1a = 100
   Reactome REACT_996, GO:0031435
254. dissociation of RAF_RAFK: Scaffold_RAF (S_RAFK_m1_m1_0) => RAF kinase + Scaffold_RAF (S_m1_m1_0)
   rate = d1a * S_RAFK_m1_m1_0
   with d1a = 0
   GO:0043241
255. phosphorylation of RAF on scaffold: Scaffold_RAF (S_RAFK_m1_m1_0) => RAF kinase + Scaffold_RAF-P
   rate = k1 * S_RAFK_m1_m1_0
   with k1 = 0.1
   EC 2.7.11.1, GO:0008349, GO:0000185
256. binding of RAF and RAFK: RAF kinase + Scaffold_MEK_RAF (S_m1_0_0) => Scaffold_MEK_RAF (S_RAFK_m1_0_0)
   rate = k1a * RAFK * S_m1_0_0
   with k1a = 100
   Reactome REACT_996, GO:0031435
257. dissociation of RAF_RAFK: Scaffold_MEK_RAF (S_RAFK_m1_0_0) => RAF kinase + Scaffold_MEK_RAF (S_m1_0_0)
   rate = d1a * S_RAFK_m1_0_0
   with d1a = 0
   GO:0043241
258. phosphorylation of RAF on scaffold: Scaffold_MEK_RAF (S_RAFK_m1_0_0) => RAF kinase + Scaffold_MEK_RAF-P
   rate = k1 * S_RAFK_m1_0_0
   with k1 = 0.1
   EC 2.7.11.1, GO:0000185, GO:0008349
259. binding of RAF and RAFK: RAF kinase + Scaffold_MEK-P_RAF (S_m1_1_0) => Scaffold_MEK-P_RAF (S_RAFK_m1_1_0)
   rate = k1a * RAFK * S_m1_1_0
   with k1a = 100
   Reactome REACT_996, GO:0031435
260. dissociation of RAF_RAFK: Scaffold_MEK-P_RAF (S_RAFK_m1_1_0) => RAF kinase + Scaffold_MEK-P_RAF (S_m1_1_0)
   rate = d1a * S_RAFK_m1_1_0
   with d1a = 0
   GO:0043241
261. phosphorylation of RAF on scaffold: Scaffold_MEK-P_RAF (S_RAFK_m1_1_0) => RAF kinase + Scaffold_MEK-P_RAF-P
   rate = k1 * S_RAFK_m1_1_0
   with k1 = 0.1
   EC 2.7.11.1, GO:0008349, GO:0000185
262. binding of RAF and RAFK: RAF kinase + Scaffold_MEK-PP_RAF (S_m1_2_0) => Scaffold_MEK-PP_RAF (S_RAFK_m1_2_0)
   rate = k1a * RAFK * S_m1_2_0
   with k1a = 100
   Reactome REACT_996, GO:0031435
263. dissociation of RAF_RAFK: Scaffold_MEK-PP_RAF (S_RAFK_m1_2_0) => RAF kinase + Scaffold_MEK-PP_RAF (S_m1_2_0)
   rate = d1a * S_RAFK_m1_2_0
   with d1a = 0
   GO:0043241
264. phosphorylation of RAF on scaffold: Scaffold_MEK-PP_RAF (S_RAFK_m1_2_0) => RAF kinase + Scaffold_MEK-PP_RAF-P
   rate = k1 * S_RAFK_m1_2_0
   with k1 = 0.1
   EC 2.7.11.1, GO:0000185, GO:0008349
265. binding of RAF and RAFK: RAF kinase + Scaffold_MAPK_RAF (S_0_m1_0) => Scaffold_MAPK_RAF (S_RAFK_0_m1_0)
   rate = k1a * RAFK * S_0_m1_0
   with k1a = 100
   Reactome REACT_996, GO:0031435
266. dissociation of RAF_RAFK: Scaffold_MAPK_RAF (S_RAFK_0_m1_0) => RAF kinase + Scaffold_MAPK_RAF (S_0_m1_0)
   rate = d1a * S_RAFK_0_m1_0
   with d1a = 0
   GO:0043241
267. phosphorylation of RAF on scaffold: Scaffold_MAPK_RAF (S_RAFK_0_m1_0) => RAF kinase + Scaffold_MAPK_RAF-P
   rate = k1 * S_RAFK_0_m1_0
   with k1 = 0.1
   EC 2.7.11.1, GO:0008349, GO:0000185
268. binding of RAF and RAFK: RAF kinase + Scaffold_MAPK_MEK_RAF (S_0_0_0) => Scaffold_MAPK_MEK_RAF (S_RAFK_0_0_0)
   rate = k1a * RAFK * S_0_0_0
   with k1a = 100
   Reactome REACT_996, GO:0031435
269. dissociation of RAF_RAFK: Scaffold_MAPK_MEK_RAF (S_RAFK_0_0_0) => RAF kinase + Scaffold_MAPK_MEK_RAF (S_0_0_0)
   rate = d1a * S_RAFK_0_0_0
   with d1a = 0
   GO:0043241
270. phosphorylation of RAF on scaffold: Scaffold_MAPK_MEK_RAF (S_RAFK_0_0_0) => RAF kinase + Scaffold_MAPK_MEK_RAF-P
   rate = k1 * S_RAFK_0_0_0
   with k1 = 0.1
   EC 2.7.11.1, GO:0000185
271. binding of RAF and RAFK: RAF kinase + Scaffold_MAPK_MEK-P_RAF (S_0_1_0) => Scaffold_MAPK_MEK-P_RAF (S_RAFK_0_1_0)
   rate = k1a * RAFK * S_0_1_0
   with k1a = 100
   Reactome REACT_996, GO:0031435
272. dissociation of RAF_RAFK: Scaffold_MAPK_MEK-P_RAF (S_RAFK_0_1_0) => RAF kinase + Scaffold_MAPK_MEK-P_RAF (S_0_1_0)
   rate = d1a * S_RAFK_0_1_0
   with d1a = 0
   GO:0043241
273. phosphorylation of RAF on scaffold: Scaffold_MAPK_MEK-P_RAF (S_RAFK_0_1_0) => RAF kinase + Scaffold_MAPK_MEK-P_RAF-P
   rate = k1 * S_RAFK_0_1_0
   with k1 = 0.1
   EC 2.7.11.1, GO:0008349, GO:0000185
274. binding of RAF and RAFK: RAF kinase + Scaffold_MAPK_MEK-PP_RAF (S_0_2_0) => Scaffold_MAPK_MEK-PP_RAF (S_RAFK_0_2_0)
   rate = k1a * RAFK * S_0_2_0
   with k1a = 100
   Reactome REACT_996, GO:0031435
275. dissociation of RAF_RAFK: Scaffold_MAPK_MEK-PP_RAF (S_RAFK_0_2_0) => RAF kinase + Scaffold_MAPK_MEK-PP_RAF (S_0_2_0)
   rate = d1a * S_RAFK_0_2_0
   with d1a = 0
   GO:0043241
276. phosphorylation of RAF on scaffold: Scaffold_MAPK_MEK-PP_RAF (S_RAFK_0_2_0) => RAF kinase + Scaffold_MAPK_MEK-PP_RAF-P
   rate = k1 * S_RAFK_0_2_0
   with k1 = 0.1
   EC 2.7.11.1, GO:0000185, GO:0008349
277. binding of RAF and RAFK: RAF kinase + Scaffold_MAPK-P_RAF (S_1_m1_0) => Scaffold_MAPK-P_RAF (S_RAFK_1_m1_0)
   rate = k1a * RAFK * S_1_m1_0
   with k1a = 100
   Reactome REACT_996, GO:0031435
278. dissociation of RAF_RAFK: Scaffold_MAPK-P_RAF (S_RAFK_1_m1_0) => RAF kinase + Scaffold_MAPK-P_RAF (S_1_m1_0)
   rate = d1a * S_RAFK_1_m1_0
   with d1a = 0
   GO:0043241
279. phosphorylation of RAF on scaffold: Scaffold_MAPK-P_RAF (S_RAFK_1_m1_0) => RAF kinase + Scaffold_MAPK-P_RAF-P
   rate = k1 * S_RAFK_1_m1_0
   with k1 = 0.1
   EC 2.7.11.1, GO:0008349, GO:0000185
280. binding of RAF and RAFK: RAF kinase + Scaffold_MAPK-P_MEK_RAF (S_1_0_0) => Scaffold_MAPK-P_MEK_RAF (S_RAFK_1_0_0)
   rate = k1a * RAFK * S_1_0_0
   with k1a = 100
   Reactome REACT_996, GO:0031435
281. dissociation of RAF_RAFK: Scaffold_MAPK-P_MEK_RAF (S_RAFK_1_0_0) => RAF kinase + Scaffold_MAPK-P_MEK_RAF (S_1_0_0)
   rate = d1a * S_RAFK_1_0_0
   with d1a = 0
   GO:0043241
282. phosphorylation of RAF on scaffold: Scaffold_MAPK-P_MEK_RAF (S_RAFK_1_0_0) => RAF kinase + Scaffold_MAPK-P_MEK_RAF-P
   rate = k1 * S_RAFK_1_0_0
   with k1 = 0.1
   EC 2.7.11.1, GO:0000185, GO:0008349
283. binding of RAF and RAFK: RAF kinase + Scaffold_MAPK-P_MEK-P_RAF (S_1_1_0) => Scaffold_MAPK-P_MEK-P_RAF (S_RAFK_1_1_0)
   rate = k1a * RAFK * S_1_1_0
   with k1a = 100
   Reactome REACT_996, GO:0031435
284. dissociation of RAF_RAFK: Scaffold_MAPK-P_MEK-P_RAF (S_RAFK_1_1_0) => RAF kinase + Scaffold_MAPK-P_MEK-P_RAF (S_1_1_0)
   rate = d1a * S_RAFK_1_1_0
   with d1a = 0
   GO:0043241
285. phosphorylation of RAF on scaffold: Scaffold_MAPK-P_MEK-P_RAF (S_RAFK_1_1_0) => RAF kinase + Scaffold_MAPK-P_MEK-P_RAF-P
   rate = k1 * S_RAFK_1_1_0
   with k1 = 0.1
   EC 2.7.11.1, GO:0008349, GO:0000185
286. binding of RAF and RAFK: RAF kinase + Scaffold_MAPK-P_MEK-PP_RAF (S_1_2_0) => Scaffold_MAPK-P_MEK-PP_RAF (S_RAFK_1_2_0)
   rate = k1a * RAFK * S_1_2_0
   with k1a = 100
   Reactome REACT_996, GO:0031435
287. dissociation of RAF_RAFK: Scaffold_MAPK-P_MEK-PP_RAF (S_RAFK_1_2_0) => RAF kinase + Scaffold_MAPK-P_MEK-PP_RAF (S_1_2_0)
   rate = d1a * S_RAFK_1_2_0
   with d1a = 0
   GO:0043241
288. phosphorylation of RAF on scaffold: Scaffold_MAPK-P_MEK-PP_RAF (S_RAFK_1_2_0) => RAF kinase + Scaffold_MAPK-P_MEK-PP_RAF-P
   rate = k1 * S_RAFK_1_2_0
   with k1 = 0.1
   EC 2.7.11.1, GO:0000185, GO:0008349
289. binding of RAF and RAFK: RAF kinase + Scaffold_MAPK-PP_RAF (S_2_m1_0) => Scaffold_MAPK-PP_RAF (S_RAFK_2_m1_0)
   rate = k1a * RAFK * S_2_m1_0
   with k1a = 100
   Reactome REACT_996, GO:0031435
290. dissociation of RAF_RAFK: Scaffold_MAPK-PP_RAF (S_RAFK_2_m1_0) => RAF kinase + Scaffold_MAPK-PP_RAF (S_2_m1_0)
   rate = d1a * S_RAFK_2_m1_0
   with d1a = 0
   GO:0043241
291. phosphorylation of RAF on scaffold: Scaffold_MAPK-PP_RAF (S_RAFK_2_m1_0) => RAF kinase + Scaffold_MAPK-PP_RAF-P
   rate = k1 * S_RAFK_2_m1_0
   with k1 = 0.1
   EC 2.7.11.1, GO:0008349, GO:0000185
292. binding of RAF and RAFK: RAF kinase + Scaffold_MAPK-PP_MEK_RAF (S_2_0_0) => Scaffold_MAPK-PP_MEK_RAF (S_RAFK_2_0_0)
   rate = k1a * RAFK * S_2_0_0
   with k1a = 100
   Reactome REACT_996, GO:0031435
293. dissociation of RAF_RAFK: Scaffold_MAPK-PP_MEK_RAF (S_RAFK_2_0_0) => RAF kinase + Scaffold_MAPK-PP_MEK_RAF (S_2_0_0)
   rate = d1a * S_RAFK_2_0_0
   with d1a = 0
   GO:0043241
294. phosphorylation of RAF on scaffold: Scaffold_MAPK-PP_MEK_RAF (S_RAFK_2_0_0) => RAF kinase + Scaffold_MAPK-PP_MEK_RAF-P
   rate = k1 * S_RAFK_2_0_0
   with k1 = 0.1
   EC 2.7.11.1, GO:0008349, GO:0000185
295. binding of RAF and RAFK: RAF kinase + Scaffold_MAPK-PP_MEK-P_RAF (S_2_1_0) => Scaffold_MAPK-PP_MEK-P_RAF (S_RAFK_2_1_0)
   rate = k1a * RAFK * S_2_1_0
   with k1a = 100
   Reactome REACT_996, GO:0031435
296. dissociation of RAF_RAFK: Scaffold_MAPK-PP_MEK-P_RAF (S_RAFK_2_1_0) => RAF kinase + Scaffold_MAPK-PP_MEK-P_RAF (S_2_1_0)
   rate = d1a * S_RAFK_2_1_0
   with d1a = 0
   GO:0043241
297. phosphorylation of RAF on scaffold: Scaffold_MAPK-PP_MEK-P_RAF (S_RAFK_2_1_0) => RAF kinase + Scaffold_MAPK-PP_MEK-P_RAF-P
   rate = k1 * S_RAFK_2_1_0
   with k1 = 0.1
   EC 2.7.11.1, GO:0008349, GO:0000185
298. binding of RAF and RAFK: RAF kinase + Scaffold_MAPK-PP_MEK-PP_RAF (S_2_2_0) => Scaffold_MAPK-PP_MEK-PP_RAF (S_RAFK_2_2_0)
   rate = k1a * RAFK * S_2_2_0
   with k1a = 100
   Reactome REACT_996, GO:0031435
299. dissociation of RAF_RAFK: Scaffold_MAPK-PP_MEK-PP_RAF (S_RAFK_2_2_0) => RAF kinase + Scaffold_MAPK-PP_MEK-PP_RAF (S_2_2_0)
   rate = d1a * S_RAFK_2_2_0
   with d1a = 0
   GO:0043241
300. phosphorylation of RAF on scaffold: Scaffold_MAPK-PP_MEK-PP_RAF (S_RAFK_2_2_0) => RAF kinase + Scaffold_MAPK-PP_MEK-PP_RAF-P
   rate = k1 * S_RAFK_2_2_0
   with k1 = 0.1
   EC 2.7.11.1, GO:0008349, GO:0000185